Organism: Bos taurus

Pathways
Cardiolipin Biosynthesis CL(22:5(4Z,7Z,10Z,13Z,16Z)/22:5(4Z,7Z,10Z,13Z,16Z)/22:6(4Z,7Z,10Z,13Z,16Z,19Z)/22:6(4Z,7Z,10Z,13Z,16Z,19Z)) (SMP0080192); Cardiolipin Biosynthesis CL(22:5(4Z,7Z,10Z,13Z,16Z)/22:5(7Z,10Z,13Z,16Z,19Z)/22:5(4Z,7Z,10Z,13Z,16Z)/22:5(7Z,10Z,13Z,16Z,19Z)) (SMP0080193); Cardiolipin Biosynthesis CL(22:5(4Z,7Z,10Z,13Z,16Z)/22:5(7Z,10Z,13Z,16Z,19Z)/22:5(4Z,7Z,10Z,13Z,16Z)/22:6(4Z,7Z,10Z,13Z,16Z,19Z)) (SMP0080194); Cardiolipin Biosynthesis CL(22:5(4Z,7Z,10Z,13Z,16Z)/22:5(7Z,10Z,13Z,16Z,19Z)/22:5(7Z,10Z,13Z,16Z,19Z)/16:0) (SMP0080195); Cardiolipin Biosynthesis CL(22:5(4Z,7Z,10Z,13Z,16Z)/22:5(7Z,10Z,13Z,16Z,19Z)/22:5(7Z,10Z,13Z,16Z,19Z)/16:1(9Z)) (SMP0080196); Cardiolipin Biosynthesis CL(22:5(4Z,7Z,10Z,13Z,16Z)/22:5(7Z,10Z,13Z,16Z,19Z)/22:5(7Z,10Z,13Z,16Z,19Z)/18:0) (SMP0080197); Cardiolipin Biosynthesis CL(22:5(4Z,7Z,10Z,13Z,16Z)/22:5(7Z,10Z,13Z,16Z,19Z)/22:5(7Z,10Z,13Z,16Z,19Z)/18:1(11Z)) (SMP0080198); Cardiolipin Biosynthesis CL(22:5(4Z,7Z,10Z,13Z,16Z)/22:5(7Z,10Z,13Z,16Z,19Z)/22:5(7Z,10Z,13Z,16Z,19Z)/18:1(9Z)) (SMP0080199); Cardiolipin Biosynthesis CL(22:5(4Z,7Z,10Z,13Z,16Z)/22:5(7Z,10Z,13Z,16Z,19Z)/22:5(7Z,10Z,13Z,16Z,19Z)/18:2(9Z,12Z)) (SMP0080200); Cardiolipin Biosynthesis CL(22:5(4Z,7Z,10Z,13Z,16Z)/22:5(7Z,10Z,13Z,16Z,19Z)/22:5(7Z,10Z,13Z,16Z,19Z)/20:4(5Z,8Z,11Z,14Z)) (SMP0080201); Cardiolipin Biosynthesis CL(22:5(4Z,7Z,10Z,13Z,16Z)/22:5(7Z,10Z,13Z,16Z,19Z)/22:5(7Z,10Z,13Z,16Z,19Z)/22:5(4Z,7Z,10Z,13Z,16Z)) (SMP0080202); Cardiolipin Biosynthesis CL(22:5(4Z,7Z,10Z,13Z,16Z)/22:5(7Z,10Z,13Z,16Z,19Z)/22:5(7Z,10Z,13Z,16Z,19Z)/22:5(7Z,10Z,13Z,16Z,19Z)) (SMP0080203); Cardiolipin Biosynthesis CL(22:5(4Z,7Z,10Z,13Z,16Z)/22:5(7Z,10Z,13Z,16Z,19Z)/22:5(7Z,10Z,13Z,16Z,19Z)/22:6(4Z,7Z,10Z,13Z,16Z,19Z)) (SMP0080204); Cardiolipin Biosynthesis CL(22:5(4Z,7Z,10Z,13Z,16Z)/22:5(7Z,10Z,13Z,16Z,19Z)/22:6(4Z,7Z,10Z,13Z,16Z,19Z)/16:0) (SMP0080205); Cardiolipin Biosynthesis CL(22:5(4Z,7Z,10Z,13Z,16Z)/22:5(7Z,10Z,13Z,16Z,19Z)/22:6(4Z,7Z,10Z,13Z,16Z,19Z)/16:1(9Z)) (SMP0080206); Cardiolipin Biosynthesis CL(22:5(4Z,7Z,10Z,13Z,16Z)/22:5(7Z,10Z,13Z,16Z,19Z)/22:6(4Z,7Z,10Z,13Z,16Z,19Z)/18:0) (SMP0080207); Cardiolipin Biosynthesis CL(22:5(4Z,7Z,10Z,13Z,16Z)/22:5(7Z,10Z,13Z,16Z,19Z)/22:6(4Z,7Z,10Z,13Z,16Z,19Z)/18:1(11Z)) (SMP0080208); Cardiolipin Biosynthesis CL(22:5(4Z,7Z,10Z,13Z,16Z)/22:5(7Z,10Z,13Z,16Z,19Z)/22:6(4Z,7Z,10Z,13Z,16Z,19Z)/18:1(9Z)) (SMP0080209); Cardiolipin Biosynthesis CL(22:5(4Z,7Z,10Z,13Z,16Z)/22:5(7Z,10Z,13Z,16Z,19Z)/22:6(4Z,7Z,10Z,13Z,16Z,19Z)/18:2(9Z,12Z)) (SMP0080210); Cardiolipin Biosynthesis CL(22:5(4Z,7Z,10Z,13Z,16Z)/22:5(7Z,10Z,13Z,16Z,19Z)/22:6(4Z,7Z,10Z,13Z,16Z,19Z)/20:4(5Z,8Z,11Z,14Z)) (SMP0080211); Cardiolipin Biosynthesis CL(22:5(4Z,7Z,10Z,13Z,16Z)/22:5(7Z,10Z,13Z,16Z,19Z)/22:6(4Z,7Z,10Z,13Z,16Z,19Z)/22:5(4Z,7Z,10Z,13Z,16Z)) (SMP0080212); Cardiolipin Biosynthesis CL(22:5(4Z,7Z,10Z,13Z,16Z)/22:5(7Z,10Z,13Z,16Z,19Z)/22:6(4Z,7Z,10Z,13Z,16Z,19Z)/22:5(7Z,10Z,13Z,16Z,19Z)) (SMP0080213); Cardiolipin Biosynthesis CL(22:5(4Z,7Z,10Z,13Z,16Z)/22:5(7Z,10Z,13Z,16Z,19Z)/22:6(4Z,7Z,10Z,13Z,16Z,19Z)/22:6(4Z,7Z,10Z,13Z,16Z,19Z)) (SMP0080214); Cardiolipin Biosynthesis CL(22:5(4Z,7Z,10Z,13Z,16Z)/22:6(4Z,7Z,10Z,13Z,16Z,19Z)/22:5(4Z,7Z,10Z,13Z,16Z)/22:6(4Z,7Z,10Z,13Z,16Z,19Z)) (SMP0080215); Cardiolipin Biosynthesis CL(22:5(4Z,7Z,10Z,13Z,16Z)/22:6(4Z,7Z,10Z,13Z,16Z,19Z)/22:5(7Z,10Z,13Z,16Z,19Z)/16:0) (SMP0080216); Cardiolipin Biosynthesis CL(22:5(4Z,7Z,10Z,13Z,16Z)/22:6(4Z,7Z,10Z,13Z,16Z,19Z)/22:5(7Z,10Z,13Z,16Z,19Z)/16:1(9Z)) (SMP0080217); Cardiolipin Biosynthesis CL(22:5(4Z,7Z,10Z,13Z,16Z)/22:6(4Z,7Z,10Z,13Z,16Z,19Z)/22:5(7Z,10Z,13Z,16Z,19Z)/18:0) (SMP0080218); Cardiolipin Biosynthesis CL(22:5(4Z,7Z,10Z,13Z,16Z)/22:6(4Z,7Z,10Z,13Z,16Z,19Z)/22:5(7Z,10Z,13Z,16Z,19Z)/18:1(11Z)) (SMP0080219); Cardiolipin Biosynthesis CL(22:5(4Z,7Z,10Z,13Z,16Z)/22:6(4Z,7Z,10Z,13Z,16Z,19Z)/22:5(7Z,10Z,13Z,16Z,19Z)/18:1(9Z)) (SMP0080220); Cardiolipin Biosynthesis CL(22:5(4Z,7Z,10Z,13Z,16Z)/22:6(4Z,7Z,10Z,13Z,16Z,19Z)/22:5(7Z,10Z,13Z,16Z,19Z)/18:2(9Z,12Z)) (SMP0080221); Cardiolipin Biosynthesis CL(22:5(4Z,7Z,10Z,13Z,16Z)/22:6(4Z,7Z,10Z,13Z,16Z,19Z)/22:5(7Z,10Z,13Z,16Z,19Z)/20:4(5Z,8Z,11Z,14Z)) (SMP0080222); Cardiolipin Biosynthesis CL(22:5(4Z,7Z,10Z,13Z,16Z)/22:6(4Z,7Z,10Z,13Z,16Z,19Z)/22:5(7Z,10Z,13Z,16Z,19Z)/22:5(4Z,7Z,10Z,13Z,16Z)) (SMP0080223); Cardiolipin Biosynthesis CL(22:5(4Z,7Z,10Z,13Z,16Z)/22:6(4Z,7Z,10Z,13Z,16Z,19Z)/22:5(7Z,10Z,13Z,16Z,19Z)/22:5(7Z,10Z,13Z,16Z,19Z)) (SMP0080224); Cardiolipin Biosynthesis CL(22:5(4Z,7Z,10Z,13Z,16Z)/22:6(4Z,7Z,10Z,13Z,16Z,19Z)/22:5(7Z,10Z,13Z,16Z,19Z)/22:6(4Z,7Z,10Z,13Z,16Z,19Z)) (SMP0080225); Cardiolipin Biosynthesis CL(22:5(4Z,7Z,10Z,13Z,16Z)/22:6(4Z,7Z,10Z,13Z,16Z,19Z)/22:6(4Z,7Z,10Z,13Z,16Z,19Z)/16:0) (SMP0080226); Cardiolipin Biosynthesis CL(22:5(4Z,7Z,10Z,13Z,16Z)/22:6(4Z,7Z,10Z,13Z,16Z,19Z)/22:6(4Z,7Z,10Z,13Z,16Z,19Z)/16:1(9Z)) (SMP0080227); Cardiolipin Biosynthesis CL(22:5(4Z,7Z,10Z,13Z,16Z)/22:6(4Z,7Z,10Z,13Z,16Z,19Z)/22:6(4Z,7Z,10Z,13Z,16Z,19Z)/18:0) (SMP0080228); Cardiolipin Biosynthesis CL(22:5(4Z,7Z,10Z,13Z,16Z)/22:6(4Z,7Z,10Z,13Z,16Z,19Z)/22:6(4Z,7Z,10Z,13Z,16Z,19Z)/18:1(11Z)) (SMP0080229); Cardiolipin Biosynthesis CL(22:5(4Z,7Z,10Z,13Z,16Z)/22:6(4Z,7Z,10Z,13Z,16Z,19Z)/22:6(4Z,7Z,10Z,13Z,16Z,19Z)/18:1(9Z)) (SMP0080230); Cardiolipin Biosynthesis CL(22:5(4Z,7Z,10Z,13Z,16Z)/22:6(4Z,7Z,10Z,13Z,16Z,19Z)/22:6(4Z,7Z,10Z,13Z,16Z,19Z)/18:2(9Z,12Z)) (SMP0080231); Cardiolipin Biosynthesis CL(22:5(4Z,7Z,10Z,13Z,16Z)/22:6(4Z,7Z,10Z,13Z,16Z,19Z)/22:6(4Z,7Z,10Z,13Z,16Z,19Z)/20:4(5Z,8Z,11Z,14Z)) (SMP0080232); Cardiolipin Biosynthesis CL(22:5(4Z,7Z,10Z,13Z,16Z)/22:6(4Z,7Z,10Z,13Z,16Z,19Z)/22:6(4Z,7Z,10Z,13Z,16Z,19Z)/22:5(4Z,7Z,10Z,13Z,16Z)) (SMP0080233); Cardiolipin Biosynthesis CL(22:5(4Z,7Z,10Z,13Z,16Z)/22:6(4Z,7Z,10Z,13Z,16Z,19Z)/22:6(4Z,7Z,10Z,13Z,16Z,19Z)/22:5(7Z,10Z,13Z,16Z,19Z)) (SMP0080234); Cardiolipin Biosynthesis CL(22:5(4Z,7Z,10Z,13Z,16Z)/22:6(4Z,7Z,10Z,13Z,16Z,19Z)/22:6(4Z,7Z,10Z,13Z,16Z,19Z)/22:6(4Z,7Z,10Z,13Z,16Z,19Z)) (SMP0080235); Cardiolipin Biosynthesis CL(22:5(7Z,10Z,13Z,16Z,19Z)/16:0/22:5(7Z,10Z,13Z,16Z,19Z)/16:0) (SMP0080236); Cardiolipin Biosynthesis CL(22:5(7Z,10Z,13Z,16Z,19Z)/16:0/22:5(7Z,10Z,13Z,16Z,19Z)/16:1(9Z)) (SMP0080237); Cardiolipin Biosynthesis CL(22:5(7Z,10Z,13Z,16Z,19Z)/16:0/22:5(7Z,10Z,13Z,16Z,19Z)/18:0) (SMP0080238); Cardiolipin Biosynthesis CL(22:5(7Z,10Z,13Z,16Z,19Z)/16:0/22:5(7Z,10Z,13Z,16Z,19Z)/18:1(11Z)) (SMP0080239); Cardiolipin Biosynthesis CL(22:5(7Z,10Z,13Z,16Z,19Z)/16:0/22:5(7Z,10Z,13Z,16Z,19Z)/18:1(9Z)) (SMP0080240); Cardiolipin Biosynthesis CL(22:5(7Z,10Z,13Z,16Z,19Z)/16:0/22:5(7Z,10Z,13Z,16Z,19Z)/18:2(9Z,12Z)) (SMP0080241); Cardiolipin Biosynthesis CL(22:5(7Z,10Z,13Z,16Z,19Z)/16:0/22:5(7Z,10Z,13Z,16Z,19Z)/20:4(5Z,8Z,11Z,14Z)) (SMP0080242); Cardiolipin Biosynthesis CL(22:5(7Z,10Z,13Z,16Z,19Z)/16:0/22:5(7Z,10Z,13Z,16Z,19Z)/22:5(4Z,7Z,10Z,13Z,16Z)) (SMP0080243); Cardiolipin Biosynthesis CL(22:5(7Z,10Z,13Z,16Z,19Z)/16:0/22:5(7Z,10Z,13Z,16Z,19Z)/22:5(7Z,10Z,13Z,16Z,19Z)) (SMP0080244); Cardiolipin Biosynthesis CL(22:5(7Z,10Z,13Z,16Z,19Z)/16:0/22:5(7Z,10Z,13Z,16Z,19Z)/22:6(4Z,7Z,10Z,13Z,16Z,19Z)) (SMP0080245); Cardiolipin Biosynthesis CL(22:5(7Z,10Z,13Z,16Z,19Z)/16:0/22:6(4Z,7Z,10Z,13Z,16Z,19Z)/16:0) (SMP0080246); Cardiolipin Biosynthesis CL(22:5(7Z,10Z,13Z,16Z,19Z)/16:0/22:6(4Z,7Z,10Z,13Z,16Z,19Z)/22:5(4Z,7Z,10Z,13Z,16Z)) (SMP0080247); Cardiolipin Biosynthesis CL(22:5(7Z,10Z,13Z,16Z,19Z)/16:0/22:6(4Z,7Z,10Z,13Z,16Z,19Z)/22:5(7Z,10Z,13Z,16Z,19Z)) (SMP0080248); Cardiolipin Biosynthesis CL(22:5(7Z,10Z,13Z,16Z,19Z)/16:0/22:6(4Z,7Z,10Z,13Z,16Z,19Z)/22:6(4Z,7Z,10Z,13Z,16Z,19Z)) (SMP0080249); Cardiolipin Biosynthesis CL(22:5(7Z,10Z,13Z,16Z,19Z)/16:1(9Z)/22:5(7Z,10Z,13Z,16Z,19Z)/16:1(9Z)) (SMP0080250); Cardiolipin Biosynthesis CL(22:5(7Z,10Z,13Z,16Z,19Z)/16:1(9Z)/22:5(7Z,10Z,13Z,16Z,19Z)/18:1(11Z)) (SMP0080251); Cardiolipin Biosynthesis CL(22:5(7Z,10Z,13Z,16Z,19Z)/16:1(9Z)/22:5(7Z,10Z,13Z,16Z,19Z)/18:1(9Z)) (SMP0080252); Cardiolipin Biosynthesis CL(22:5(7Z,10Z,13Z,16Z,19Z)/16:1(9Z)/22:5(7Z,10Z,13Z,16Z,19Z)/18:2(9Z,12Z)) (SMP0080253); Cardiolipin Biosynthesis CL(22:5(7Z,10Z,13Z,16Z,19Z)/16:1(9Z)/22:5(7Z,10Z,13Z,16Z,19Z)/20:4(5Z,8Z,11Z,14Z)) (SMP0080254); Cardiolipin Biosynthesis CL(22:5(7Z,10Z,13Z,16Z,19Z)/16:1(9Z)/22:5(7Z,10Z,13Z,16Z,19Z)/22:5(4Z,7Z,10Z,13Z,16Z)) (SMP0080255); Cardiolipin Biosynthesis CL(22:5(7Z,10Z,13Z,16Z,19Z)/16:1(9Z)/22:5(7Z,10Z,13Z,16Z,19Z)/22:5(7Z,10Z,13Z,16Z,19Z)) (SMP0080256); Cardiolipin Biosynthesis CL(22:5(7Z,10Z,13Z,16Z,19Z)/16:1(9Z)/22:5(7Z,10Z,13Z,16Z,19Z)/22:6(4Z,7Z,10Z,13Z,16Z,19Z)) (SMP0080257); Cardiolipin Biosynthesis CL(22:5(7Z,10Z,13Z,16Z,19Z)/16:1(9Z)/22:6(4Z,7Z,10Z,13Z,16Z,19Z)/16:1(9Z)) (SMP0080258); Cardiolipin Biosynthesis CL(22:5(7Z,10Z,13Z,16Z,19Z)/16:1(9Z)/22:6(4Z,7Z,10Z,13Z,16Z,19Z)/22:5(4Z,7Z,10Z,13Z,16Z)) (SMP0080259); Cardiolipin Biosynthesis CL(22:5(7Z,10Z,13Z,16Z,19Z)/16:1(9Z)/22:6(4Z,7Z,10Z,13Z,16Z,19Z)/22:5(7Z,10Z,13Z,16Z,19Z)) (SMP0080260); Cardiolipin Biosynthesis CL(22:5(7Z,10Z,13Z,16Z,19Z)/16:1(9Z)/22:6(4Z,7Z,10Z,13Z,16Z,19Z)/22:6(4Z,7Z,10Z,13Z,16Z,19Z)) (SMP0080261); Cardiolipin Biosynthesis CL(22:5(7Z,10Z,13Z,16Z,19Z)/18:0/22:5(7Z,10Z,13Z,16Z,19Z)/16:1(9Z)) (SMP0080262); Cardiolipin Biosynthesis CL(22:5(7Z,10Z,13Z,16Z,19Z)/18:0/22:5(7Z,10Z,13Z,16Z,19Z)/18:0) (SMP0080263); Cardiolipin Biosynthesis CL(22:5(7Z,10Z,13Z,16Z,19Z)/18:0/22:5(7Z,10Z,13Z,16Z,19Z)/18:1(11Z)) (SMP0080264); Cardiolipin Biosynthesis CL(22:5(7Z,10Z,13Z,16Z,19Z)/18:0/22:5(7Z,10Z,13Z,16Z,19Z)/18:1(9Z)) (SMP0080265); Cardiolipin Biosynthesis CL(22:5(7Z,10Z,13Z,16Z,19Z)/18:0/22:5(7Z,10Z,13Z,16Z,19Z)/18:2(9Z,12Z)) (SMP0080266); Cardiolipin Biosynthesis CL(22:5(7Z,10Z,13Z,16Z,19Z)/18:0/22:5(7Z,10Z,13Z,16Z,19Z)/20:4(5Z,8Z,11Z,14Z)) (SMP0080267); Cardiolipin Biosynthesis CL(22:5(7Z,10Z,13Z,16Z,19Z)/18:0/22:5(7Z,10Z,13Z,16Z,19Z)/22:5(4Z,7Z,10Z,13Z,16Z)) (SMP0080268); Cardiolipin Biosynthesis CL(22:5(7Z,10Z,13Z,16Z,19Z)/18:0/22:5(7Z,10Z,13Z,16Z,19Z)/22:5(7Z,10Z,13Z,16Z,19Z)) (SMP0080269); Cardiolipin Biosynthesis CL(22:5(7Z,10Z,13Z,16Z,19Z)/18:0/22:5(7Z,10Z,13Z,16Z,19Z)/22:6(4Z,7Z,10Z,13Z,16Z,19Z)) (SMP0080270); Cardiolipin Biosynthesis CL(22:5(7Z,10Z,13Z,16Z,19Z)/18:0/22:6(4Z,7Z,10Z,13Z,16Z,19Z)/18:0) (SMP0080271); Cardiolipin Biosynthesis CL(22:5(7Z,10Z,13Z,16Z,19Z)/18:0/22:6(4Z,7Z,10Z,13Z,16Z,19Z)/22:5(4Z,7Z,10Z,13Z,16Z)) (SMP0080272); Cardiolipin Biosynthesis CL(22:5(7Z,10Z,13Z,16Z,19Z)/18:0/22:6(4Z,7Z,10Z,13Z,16Z,19Z)/22:5(7Z,10Z,13Z,16Z,19Z)) (SMP0080273); Cardiolipin Biosynthesis CL(22:5(7Z,10Z,13Z,16Z,19Z)/18:0/22:6(4Z,7Z,10Z,13Z,16Z,19Z)/22:6(4Z,7Z,10Z,13Z,16Z,19Z)) (SMP0080274); Cardiolipin Biosynthesis CL(22:5(7Z,10Z,13Z,16Z,19Z)/18:1(11Z)/22:5(7Z,10Z,13Z,16Z,19Z)/18:1(11Z)) (SMP0080275); Cardiolipin Biosynthesis CL(22:5(7Z,10Z,13Z,16Z,19Z)/18:1(11Z)/22:5(7Z,10Z,13Z,16Z,19Z)/18:1(9Z)) (SMP0080276); Cardiolipin Biosynthesis CL(22:5(7Z,10Z,13Z,16Z,19Z)/18:1(11Z)/22:5(7Z,10Z,13Z,16Z,19Z)/18:2(9Z,12Z)) (SMP0080277); Cardiolipin Biosynthesis CL(22:5(7Z,10Z,13Z,16Z,19Z)/18:1(11Z)/22:5(7Z,10Z,13Z,16Z,19Z)/20:4(5Z,8Z,11Z,14Z)) (SMP0080278); Cardiolipin Biosynthesis CL(22:5(7Z,10Z,13Z,16Z,19Z)/18:1(11Z)/22:5(7Z,10Z,13Z,16Z,19Z)/22:5(4Z,7Z,10Z,13Z,16Z)) (SMP0080279); Cardiolipin Biosynthesis CL(22:5(7Z,10Z,13Z,16Z,19Z)/18:1(11Z)/22:5(7Z,10Z,13Z,16Z,19Z)/22:5(7Z,10Z,13Z,16Z,19Z)) (SMP0080280); Cardiolipin Biosynthesis CL(22:5(7Z,10Z,13Z,16Z,19Z)/18:1(11Z)/22:5(7Z,10Z,13Z,16Z,19Z)/22:6(4Z,7Z,10Z,13Z,16Z,19Z)) (SMP0080281); Cardiolipin Biosynthesis CL(22:5(7Z,10Z,13Z,16Z,19Z)/18:1(11Z)/22:6(4Z,7Z,10Z,13Z,16Z,19Z)/18:1(11Z)) (SMP0080282); Cardiolipin Biosynthesis CL(22:5(7Z,10Z,13Z,16Z,19Z)/18:1(11Z)/22:6(4Z,7Z,10Z,13Z,16Z,19Z)/18:1(9Z)) (SMP0080283); Cardiolipin Biosynthesis CL(22:5(7Z,10Z,13Z,16Z,19Z)/18:1(11Z)/22:6(4Z,7Z,10Z,13Z,16Z,19Z)/22:5(4Z,7Z,10Z,13Z,16Z)) (SMP0080284); Cardiolipin Biosynthesis CL(22:5(7Z,10Z,13Z,16Z,19Z)/18:1(11Z)/22:6(4Z,7Z,10Z,13Z,16Z,19Z)/22:5(7Z,10Z,13Z,16Z,19Z)) (SMP0080285); Cardiolipin Biosynthesis CL(22:5(7Z,10Z,13Z,16Z,19Z)/18:1(11Z)/22:6(4Z,7Z,10Z,13Z,16Z,19Z)/22:6(4Z,7Z,10Z,13Z,16Z,19Z)) (SMP0080286); Cardiolipin Biosynthesis CL(22:5(7Z,10Z,13Z,16Z,19Z)/18:1(9Z)/22:5(7Z,10Z,13Z,16Z,19Z)/18:1(9Z)) (SMP0080287); Cardiolipin Biosynthesis CL(22:5(7Z,10Z,13Z,16Z,19Z)/18:1(9Z)/22:5(7Z,10Z,13Z,16Z,19Z)/18:2(9Z,12Z)) (SMP0080288); Cardiolipin Biosynthesis CL(22:5(7Z,10Z,13Z,16Z,19Z)/18:1(9Z)/22:5(7Z,10Z,13Z,16Z,19Z)/20:4(5Z,8Z,11Z,14Z)) (SMP0080289); Cardiolipin Biosynthesis CL(22:5(7Z,10Z,13Z,16Z,19Z)/18:1(9Z)/22:5(7Z,10Z,13Z,16Z,19Z)/22:5(4Z,7Z,10Z,13Z,16Z)) (SMP0080290); Cardiolipin Biosynthesis CL(22:5(7Z,10Z,13Z,16Z,19Z)/18:1(9Z)/22:5(7Z,10Z,13Z,16Z,19Z)/22:5(7Z,10Z,13Z,16Z,19Z)) (SMP0080291); Cardiolipin Biosynthesis CL(22:5(7Z,10Z,13Z,16Z,19Z)/18:1(9Z)/22:5(7Z,10Z,13Z,16Z,19Z)/22:6(4Z,7Z,10Z,13Z,16Z,19Z)) (SMP0080292); Cardiolipin Biosynthesis CL(22:5(7Z,10Z,13Z,16Z,19Z)/18:1(9Z)/22:6(4Z,7Z,10Z,13Z,16Z,19Z)/18:1(11Z)) (SMP0080293); Cardiolipin Biosynthesis CL(22:5(7Z,10Z,13Z,16Z,19Z)/18:1(9Z)/22:6(4Z,7Z,10Z,13Z,16Z,19Z)/18:1(9Z)) (SMP0080294); Cardiolipin Biosynthesis CL(22:5(7Z,10Z,13Z,16Z,19Z)/18:1(9Z)/22:6(4Z,7Z,10Z,13Z,16Z,19Z)/22:5(4Z,7Z,10Z,13Z,16Z)) (SMP0080295); Cardiolipin Biosynthesis CL(22:5(7Z,10Z,13Z,16Z,19Z)/18:1(9Z)/22:6(4Z,7Z,10Z,13Z,16Z,19Z)/22:5(7Z,10Z,13Z,16Z,19Z)) (SMP0080296); Cardiolipin Biosynthesis CL(22:5(7Z,10Z,13Z,16Z,19Z)/18:1(9Z)/22:6(4Z,7Z,10Z,13Z,16Z,19Z)/22:6(4Z,7Z,10Z,13Z,16Z,19Z)) (SMP0080297); Cardiolipin Biosynthesis CL(22:5(7Z,10Z,13Z,16Z,19Z)/18:2(9Z,12Z)/18:2(9Z,12Z)/18:1(11Z)) (SMP0080298); Cardiolipin Biosynthesis CL(22:5(7Z,10Z,13Z,16Z,19Z)/18:2(9Z,12Z)/18:2(9Z,12Z)/18:1(9Z)) (SMP0080299); Cardiolipin Biosynthesis CL(22:5(7Z,10Z,13Z,16Z,19Z)/18:2(9Z,12Z)/22:5(7Z,10Z,13Z,16Z,19Z)/18:2(9Z,12Z)) (SMP0080300); Cardiolipin Biosynthesis CL(22:5(7Z,10Z,13Z,16Z,19Z)/18:2(9Z,12Z)/22:5(7Z,10Z,13Z,16Z,19Z)/20:4(5Z,8Z,11Z,14Z)) (SMP0080301); Cardiolipin Biosynthesis CL(22:5(7Z,10Z,13Z,16Z,19Z)/18:2(9Z,12Z)/22:5(7Z,10Z,13Z,16Z,19Z)/22:5(4Z,7Z,10Z,13Z,16Z)) (SMP0080302); Cardiolipin Biosynthesis CL(22:5(7Z,10Z,13Z,16Z,19Z)/18:2(9Z,12Z)/22:5(7Z,10Z,13Z,16Z,19Z)/22:5(7Z,10Z,13Z,16Z,19Z)) (SMP0080303); Cardiolipin Biosynthesis CL(22:5(7Z,10Z,13Z,16Z,19Z)/18:2(9Z,12Z)/22:5(7Z,10Z,13Z,16Z,19Z)/22:6(4Z,7Z,10Z,13Z,16Z,19Z)) (SMP0080304); Cardiolipin Biosynthesis CL(22:5(7Z,10Z,13Z,16Z,19Z)/18:2(9Z,12Z)/22:6(4Z,7Z,10Z,13Z,16Z,19Z)/18:2(9Z,12Z)) (SMP0080305); Cardiolipin Biosynthesis CL(22:5(7Z,10Z,13Z,16Z,19Z)/18:2(9Z,12Z)/22:6(4Z,7Z,10Z,13Z,16Z,19Z)/22:5(4Z,7Z,10Z,13Z,16Z)) (SMP0080306); Cardiolipin Biosynthesis CL(22:5(7Z,10Z,13Z,16Z,19Z)/18:2(9Z,12Z)/22:6(4Z,7Z,10Z,13Z,16Z,19Z)/22:5(7Z,10Z,13Z,16Z,19Z)) (SMP0080307); Cardiolipin Biosynthesis CL(22:5(7Z,10Z,13Z,16Z,19Z)/18:2(9Z,12Z)/22:6(4Z,7Z,10Z,13Z,16Z,19Z)/22:6(4Z,7Z,10Z,13Z,16Z,19Z)) (SMP0080308); Cardiolipin Biosynthesis CL(22:5(7Z,10Z,13Z,16Z,19Z)/20:4(5Z,8Z,11Z,14Z)/22:5(7Z,10Z,13Z,16Z,19Z)/20:4(5Z,8Z,11Z,14Z)) (SMP0080309); Cardiolipin Biosynthesis CL(22:5(7Z,10Z,13Z,16Z,19Z)/20:4(5Z,8Z,11Z,14Z)/22:5(7Z,10Z,13Z,16Z,19Z)/22:5(4Z,7Z,10Z,13Z,16Z)) (SMP0080310); Cardiolipin Biosynthesis CL(22:5(7Z,10Z,13Z,16Z,19Z)/20:4(5Z,8Z,11Z,14Z)/22:5(7Z,10Z,13Z,16Z,19Z)/22:5(7Z,10Z,13Z,16Z,19Z)) (SMP0080311); Cardiolipin Biosynthesis CL(22:5(7Z,10Z,13Z,16Z,19Z)/20:4(5Z,8Z,11Z,14Z)/22:5(7Z,10Z,13Z,16Z,19Z)/22:6(4Z,7Z,10Z,13Z,16Z,19Z)) (SMP0080312); Cardiolipin Biosynthesis CL(22:5(7Z,10Z,13Z,16Z,19Z)/20:4(5Z,8Z,11Z,14Z)/22:6(4Z,7Z,10Z,13Z,16Z,19Z)/20:4(5Z,8Z,11Z,14Z)) (SMP0080313); Cardiolipin Biosynthesis CL(22:5(7Z,10Z,13Z,16Z,19Z)/20:4(5Z,8Z,11Z,14Z)/22:6(4Z,7Z,10Z,13Z,16Z,19Z)/22:5(4Z,7Z,10Z,13Z,16Z)) (SMP0080314); Cardiolipin Biosynthesis CL(22:5(7Z,10Z,13Z,16Z,19Z)/20:4(5Z,8Z,11Z,14Z)/22:6(4Z,7Z,10Z,13Z,16Z,19Z)/22:5(7Z,10Z,13Z,16Z,19Z)) (SMP0080315); Cardiolipin Biosynthesis CL(22:5(7Z,10Z,13Z,16Z,19Z)/20:4(5Z,8Z,11Z,14Z)/22:6(4Z,7Z,10Z,13Z,16Z,19Z)/22:6(4Z,7Z,10Z,13Z,16Z,19Z)) (SMP0080316); Cardiolipin Biosynthesis CL(22:5(7Z,10Z,13Z,16Z,19Z)/22:5(4Z,7Z,10Z,13Z,16Z)/22:5(7Z,10Z,13Z,16Z,19Z)/22:5(4Z,7Z,10Z,13Z,16Z)) (SMP0080317); Cardiolipin Biosynthesis CL(22:5(7Z,10Z,13Z,16Z,19Z)/22:5(4Z,7Z,10Z,13Z,16Z)/22:5(7Z,10Z,13Z,16Z,19Z)/22:5(7Z,10Z,13Z,16Z,19Z)) (SMP0080318); Cardiolipin Biosynthesis CL(22:5(7Z,10Z,13Z,16Z,19Z)/22:5(4Z,7Z,10Z,13Z,16Z)/22:5(7Z,10Z,13Z,16Z,19Z)/22:6(4Z,7Z,10Z,13Z,16Z,19Z)) (SMP0080319); Cardiolipin Biosynthesis CL(22:5(7Z,10Z,13Z,16Z,19Z)/22:5(4Z,7Z,10Z,13Z,16Z)/22:6(4Z,7Z,10Z,13Z,16Z,19Z)/16:0) (SMP0080320); Cardiolipin Biosynthesis CL(22:5(7Z,10Z,13Z,16Z,19Z)/22:5(4Z,7Z,10Z,13Z,16Z)/22:6(4Z,7Z,10Z,13Z,16Z,19Z)/16:1(9Z)) (SMP0080321); Cardiolipin Biosynthesis CL(22:5(7Z,10Z,13Z,16Z,19Z)/22:5(4Z,7Z,10Z,13Z,16Z)/22:6(4Z,7Z,10Z,13Z,16Z,19Z)/18:0) (SMP0080322); Cardiolipin Biosynthesis CL(22:5(7Z,10Z,13Z,16Z,19Z)/22:5(4Z,7Z,10Z,13Z,16Z)/22:6(4Z,7Z,10Z,13Z,16Z,19Z)/18:1(11Z)) (SMP0080323); Cardiolipin Biosynthesis CL(22:5(7Z,10Z,13Z,16Z,19Z)/22:5(4Z,7Z,10Z,13Z,16Z)/22:6(4Z,7Z,10Z,13Z,16Z,19Z)/18:1(9Z)) (SMP0080324); Cardiolipin Biosynthesis CL(22:5(7Z,10Z,13Z,16Z,19Z)/22:5(4Z,7Z,10Z,13Z,16Z)/22:6(4Z,7Z,10Z,13Z,16Z,19Z)/18:2(9Z,12Z)) (SMP0080325); Cardiolipin Biosynthesis CL(22:5(7Z,10Z,13Z,16Z,19Z)/22:5(4Z,7Z,10Z,13Z,16Z)/22:6(4Z,7Z,10Z,13Z,16Z,19Z)/20:4(5Z,8Z,11Z,14Z)) (SMP0080326); Cardiolipin Biosynthesis CL(22:5(7Z,10Z,13Z,16Z,19Z)/22:5(4Z,7Z,10Z,13Z,16Z)/22:6(4Z,7Z,10Z,13Z,16Z,19Z)/22:5(4Z,7Z,10Z,13Z,16Z)) (SMP0080327); Cardiolipin Biosynthesis CL(22:5(7Z,10Z,13Z,16Z,19Z)/22:5(4Z,7Z,10Z,13Z,16Z)/22:6(4Z,7Z,10Z,13Z,16Z,19Z)/22:5(7Z,10Z,13Z,16Z,19Z)) (SMP0080328); Cardiolipin Biosynthesis CL(22:5(7Z,10Z,13Z,16Z,19Z)/22:5(4Z,7Z,10Z,13Z,16Z)/22:6(4Z,7Z,10Z,13Z,16Z,19Z)/22:6(4Z,7Z,10Z,13Z,16Z,19Z)) (SMP0080329); Cardiolipin Biosynthesis CL(22:5(7Z,10Z,13Z,16Z,19Z)/22:5(7Z,10Z,13Z,16Z,19Z)/22:5(7Z,10Z,13Z,16Z,19Z)/22:5(7Z,10Z,13Z,16Z,19Z)) (SMP0080330); Cardiolipin Biosynthesis CL(22:5(7Z,10Z,13Z,16Z,19Z)/22:5(7Z,10Z,13Z,16Z,19Z)/22:5(7Z,10Z,13Z,16Z,19Z)/22:6(4Z,7Z,10Z,13Z,16Z,19Z)) (SMP0080331); Cardiolipin Biosynthesis CL(22:5(7Z,10Z,13Z,16Z,19Z)/22:5(7Z,10Z,13Z,16Z,19Z)/22:6(4Z,7Z,10Z,13Z,16Z,19Z)/16:0) (SMP0080332); Cardiolipin Biosynthesis CL(22:5(7Z,10Z,13Z,16Z,19Z)/22:5(7Z,10Z,13Z,16Z,19Z)/22:6(4Z,7Z,10Z,13Z,16Z,19Z)/16:1(9Z)) (SMP0080333); Cardiolipin Biosynthesis CL(22:5(7Z,10Z,13Z,16Z,19Z)/22:5(7Z,10Z,13Z,16Z,19Z)/22:6(4Z,7Z,10Z,13Z,16Z,19Z)/18:0) (SMP0080334); Cardiolipin Biosynthesis CL(22:5(7Z,10Z,13Z,16Z,19Z)/22:5(7Z,10Z,13Z,16Z,19Z)/22:6(4Z,7Z,10Z,13Z,16Z,19Z)/18:1(11Z)) (SMP0080335); Cardiolipin Biosynthesis CL(22:5(7Z,10Z,13Z,16Z,19Z)/22:5(7Z,10Z,13Z,16Z,19Z)/22:6(4Z,7Z,10Z,13Z,16Z,19Z)/18:1(9Z)) (SMP0080336); Cardiolipin Biosynthesis CL(22:5(7Z,10Z,13Z,16Z,19Z)/22:5(7Z,10Z,13Z,16Z,19Z)/22:6(4Z,7Z,10Z,13Z,16Z,19Z)/18:2(9Z,12Z)) (SMP0080337); Cardiolipin Biosynthesis CL(22:5(7Z,10Z,13Z,16Z,19Z)/22:5(7Z,10Z,13Z,16Z,19Z)/22:6(4Z,7Z,10Z,13Z,16Z,19Z)/20:4(5Z,8Z,11Z,14Z)) (SMP0080338); Cardiolipin Biosynthesis CL(22:5(7Z,10Z,13Z,16Z,19Z)/22:5(7Z,10Z,13Z,16Z,19Z)/22:6(4Z,7Z,10Z,13Z,16Z,19Z)/22:5(4Z,7Z,10Z,13Z,16Z)) (SMP0080339); Cardiolipin Biosynthesis CL(22:5(7Z,10Z,13Z,16Z,19Z)/22:5(7Z,10Z,13Z,16Z,19Z)/22:6(4Z,7Z,10Z,13Z,16Z,19Z)/22:5(7Z,10Z,13Z,16Z,19Z)) (SMP0080340); Cardiolipin Biosynthesis CL(22:5(7Z,10Z,13Z,16Z,19Z)/22:5(7Z,10Z,13Z,16Z,19Z)/22:6(4Z,7Z,10Z,13Z,16Z,19Z)/22:6(4Z,7Z,10Z,13Z,16Z,19Z)) (SMP0080341); Cardiolipin Biosynthesis CL(22:5(7Z,10Z,13Z,16Z,19Z)/22:6(4Z,7Z,10Z,13Z,16Z,19Z)/22:5(7Z,10Z,13Z,16Z,19Z)/22:6(4Z,7Z,10Z,13Z,16Z,19Z)) (SMP0080342); Cardiolipin Biosynthesis CL(22:5(7Z,10Z,13Z,16Z,19Z)/22:6(4Z,7Z,10Z,13Z,16Z,19Z)/22:6(4Z,7Z,10Z,13Z,16Z,19Z)/16:0) (SMP0080343); Cardiolipin Biosynthesis CL(22:5(7Z,10Z,13Z,16Z,19Z)/22:6(4Z,7Z,10Z,13Z,16Z,19Z)/22:6(4Z,7Z,10Z,13Z,16Z,19Z)/16:1(9Z)) (SMP0080344); Cardiolipin Biosynthesis CL(22:5(7Z,10Z,13Z,16Z,19Z)/22:6(4Z,7Z,10Z,13Z,16Z,19Z)/22:6(4Z,7Z,10Z,13Z,16Z,19Z)/18:0) (SMP0080345); Cardiolipin Biosynthesis CL(22:5(7Z,10Z,13Z,16Z,19Z)/22:6(4Z,7Z,10Z,13Z,16Z,19Z)/22:6(4Z,7Z,10Z,13Z,16Z,19Z)/18:1(11Z)) (SMP0080346); Cardiolipin Biosynthesis CL(22:5(7Z,10Z,13Z,16Z,19Z)/22:6(4Z,7Z,10Z,13Z,16Z,19Z)/22:6(4Z,7Z,10Z,13Z,16Z,19Z)/18:1(9Z)) (SMP0080347); Cardiolipin Biosynthesis CL(22:5(7Z,10Z,13Z,16Z,19Z)/22:6(4Z,7Z,10Z,13Z,16Z,19Z)/22:6(4Z,7Z,10Z,13Z,16Z,19Z)/18:2(9Z,12Z)) (SMP0080348); Cardiolipin Biosynthesis CL(22:5(7Z,10Z,13Z,16Z,19Z)/22:6(4Z,7Z,10Z,13Z,16Z,19Z)/22:6(4Z,7Z,10Z,13Z,16Z,19Z)/20:4(5Z,8Z,11Z,14Z)) (SMP0080349); Cardiolipin Biosynthesis CL(22:5(7Z,10Z,13Z,16Z,19Z)/22:6(4Z,7Z,10Z,13Z,16Z,19Z)/22:6(4Z,7Z,10Z,13Z,16Z,19Z)/22:5(4Z,7Z,10Z,13Z,16Z)) (SMP0080350); Cardiolipin Biosynthesis CL(22:5(7Z,10Z,13Z,16Z,19Z)/22:6(4Z,7Z,10Z,13Z,16Z,19Z)/22:6(4Z,7Z,10Z,13Z,16Z,19Z)/22:5(7Z,10Z,13Z,16Z,19Z)) (SMP0080351)

Protein: Phosphatidate cytidylyltransferase 2 (gene CDS2, UniProt A0JNC1, BMDBP00079) (part 15 of 16)